microRNA: hsa-miR-7156-5p
Species: Homo sapiens
Database: miRTarBase
Content: experimentally tested microRNA to target interactions; genes are those of the organism named

Weak evidence from HITS-CLIP, PMID 19536157 (21):
- ADAMTS20 (ADAM metallopeptidase with thrombospondin type 1 motif 20)
- AP3B1 (adaptor related protein complex 3 subunit beta 1)
- BCAS2 (BCAS2 pre-mRNA processing factor)
- C1orf52 (chromosome 1 open reading frame 52)
- CDH7 (cadherin 7)
- DNAJC9 (DnaJ heat shock protein family (Hsp40) member C9)
- GARIN1A (golgi associated RAB2 interactor 1A)
- NCAPG2 (non-SMC condensin II complex subunit G2)
- NCKAP1L (NCK associated protein 1 like)
- PDE1B (phosphodiesterase 1B)
- PLEKHG4B (pleckstrin homology and RhoGEF domain containing G4B)
- PSME3 (proteasome activator subunit 3)
- SH3GLB1 (SH3 domain containing GRB2 like, endophilin B1)
- SOX1 (SRY-box transcription factor 1)
- SPDYE1 (speedy/RINGO cell cycle regulator family member E1)
- ST8SIA3 (ST8 alpha-N-acetyl-neuraminide alpha-2,8-sialyltransferase 3)
- TNPO1 (transportin 1)
- TRABD2A (TraB domain containing 2A)
- UGT2B4 (UDP glucuronosyltransferase family 2 member B4)
- USP6NL (USP6 N-terminal like)
- YTHDC1 (YTH N6-methyladenosine RNA binding protein C1)

Weak evidence from HITS-CLIP, PMID 23313552 (3):
- RABGEF1 (RAB guanine nucleotide exchange factor 1)
- SEC24A (SEC24 homolog A, COPII component)
- STX6 (syntaxin 6)

Weak evidence from HITS-CLIP, PMID 23824327 (19):
- AKIRIN1 (akirin 1)
- B3GALT5 (beta-1,3-galactosyltransferase 5)
- CACNG2 (calcium voltage-gated channel auxiliary subunit gamma 2)
- CAND1 (cullin associated and neddylation dissociated 1)
- FPR1 (formyl peptide receptor 1)
- ICOSLG (inducible T cell costimulator ligand)
- LRIF1 (ligand dependent nuclear receptor interacting factor 1)
- NAV1 (neuron navigator 1)
- NEURL1B (neuralized E3 ubiquitin protein ligase 1B)
- NNT (nicotinamide nucleotide transhydrogenase)
- PAK6 (p21 (RAC1) activated kinase 6)
- SCO1 (synthesis of cytochrome C oxidase 1)
- SIX1 (SIX homeobox 1)
- SPOP (speckle type BTB/POZ protein)
- SYAP1 (synapse associated protein 1)
- TRPS1 (transcriptional repressor GATA binding 1)
- USP32 (ubiquitin specific peptidase 32)
- XIAP (X-linked inhibitor of apoptosis)
- ZNF793 (zinc finger protein 793)

Weak evidence from HITS-CLIP, PMID 24906430 (1):
ERBB2

Weak evidence from HITS-CLIP, PMID 27418678 (4):
- WFDC6 (WAP four-disulfide core domain 6)
- GSKIP (GSK3B interacting protein)
- MYO1F (myosin IF)
- SEZ6 (seizure related 6 homolog)

Weak evidence from PAR-CLIP, PMID 20371350 (8):
- ZNF516 (zinc finger protein 516)
- ENTR1 (endosome associated trafficking regulator 1)
- DEK (DEK proto-oncogene)
- ARF1 (ARF GTPase 1)
- BTF3L4 (basic transcription factor 3 like 4)
- POLDIP2 (DNA polymerase delta interacting protein 2)
- HGFAC (HGF activator)
- LMAN2 (lectin, mannose binding 2)

Weak evidence from PAR-CLIP, PMID 21572407 (7):
ADSS2, EIF2S1, GATA6, SAMD12, STAMBP, TMEM167A, YAF2

Weak evidence from PAR-CLIP, PMID 22012620 (3):
- TUBGCP4 (tubulin gamma complex component 4)
- UCHL3 (ubiquitin C-terminal hydrolase L3)
- TRIM4 (tripartite motif containing 4)

Weak evidence from PAR-CLIP, PMID 22100165 (4):
F2RL2, IGF1, RPN2, TRIM66

Weak evidence from PAR-CLIP, PMID 23446348 (2):
NDUFA12, NUP54

Weak evidence from PAR-CLIP, PMID 23592263 (3):
- CCDC6 (coiled-coil domain containing 6)
- IFRD1 (interferon related developmental regulator 1)
- TNRC6A (trinucleotide repeat containing adaptor 6A)

Weak evidence from PAR-CLIP, PMID 26701625 (2):
MT1E, FOXK1

Weak evidence from PAR-CLIP, PMID 27292025 (2):
- ATOH8 (atonal bHLH transcription factor 8)
- BARHL1 (BarH like homeobox 1)
